SNRPB: innate immunity interactions
Curated in InnateDB. Organism: Homo sapiens.

LGALS3 interacts with SNRPB (physical association). coimmunoprecipitation, epithelial cell, cervical cancer cell line, PMID 19603745
TRIM23 interacts with SNRPB (physical association). two hybrid, PMID 25416956